Heme O biosynthesis in Erwinia tasmaniensis (strain DSM 17950 / CFBP 7177 / CIP 109463 / NCPPB 4357 / Et1/99)

Class: Porphyrin-containing compound metabolism

Sub-pathway: heme O from protoheme
Step 1 of 1: Protoheme IX farnesyltransferase, gene cyoE (ETA_25190), UniProt B2VHR9, EC 2.5.1.141
  heme b + (2E,6E)-farnesyl diphosphate + H2O = Fe(II)-heme o + diphosphate [RHEA:28070]
  Location: Cell inner membrane; Multi-pass membrane protein
  Function: Converts heme B (protoheme IX) to heme O by substitution of the vinyl group on carbon 2 of heme B porphyrin ring with a hydroxyethyl farnesyl side group.
  Evidence for the pathway: by sequence model
